Type: protein
Organism: Homo sapiens

Targets:
[this protein] up-regulates Proliferation (phenotype) (indirect). PMID 23075495
[this protein] up-regulates YAP/TAZ (protein family). PMID 30224758
[this protein] down-regulates Apoptosis (phenotype) (indirect). PMID 23075495
[this protein] down-regulates Cell_death (phenotype) (indirect). PMID 23075495
[this protein] down-regulates FBXO32 (indirect). PMID 23038772
[this protein] down-regulates MYF6 (indirect). PMID 23038772
[this protein] up-regulates CTNNB1 by binding. PMID 23607968
[this protein] up-regulates SMAD1 by binding. PMID 23431053
[this protein] up-regulates the activity of TEAD (protein family) by binding. PMID 23431053
[this protein] up-regulates TEAD1 by binding. PMID 23431053
[this protein] up-regulates TEAD2 by binding. PMID 23431053
[this protein] up-regulates TEAD3 by binding. PMID 23431053
[this protein] up-regulates TEAD4 by binding. PMID 23431053
[this protein] up-regulates the activity of TEAD4 by binding. PMID 33358571
[this protein] up-regulates TP73 by binding. PMID 21808241
[this protein] down-regulates DVL1 by binding. PMID 23178811
[this protein] down-regulates RUNX2 by binding. PMID 14765127, PMID 22153608
[this protein] increases the expression of BMP4 by transcriptional regulation (indirect). PMID 23038772
[this protein] increases the expression of CCNA2 by transcriptional regulation (indirect). PMID 30224758
[this protein] increases the expression of CDC6 by transcriptional regulation (indirect). PMID 30224758
[this protein] increases the expression of CDCA5 by transcriptional regulation (indirect). PMID 30224758
[this protein] increases the expression of FSTL3 by transcriptional regulation (indirect). PMID 23038772
[this protein] increases the expression of GINS1 by transcriptional regulation (indirect). PMID 30224758
[this protein] increases the expression of KIF23 by transcriptional regulation (indirect). PMID 30224758
[this protein] increases the expression of MCM3 by transcriptional regulation (indirect). PMID 30224758
[this protein] increases the expression of RRM2 by transcriptional regulation (indirect). PMID 30224758
[this protein] increases the expression of SGK1 by transcriptional regulation (indirect). PMID 35216681
[this protein] increases the expression of SLC2A1 by transcriptional regulation (indirect). PMID 30348863
[this protein] increases the expression of TOP2A by transcriptional regulation (indirect). PMID 30224758
[this protein] increases the expression of TUBB by transcriptional regulation (indirect). PMID 30224758
[this protein] increases the expression of WWC1 by transcriptional regulation (indirect). PMID 21233212

Regulator: YAP1
Identifier: P46937
Protein name: Transcriptional coactivator YAP1